SynGO synapse annotation of Kcna4
Organism: Rattus norvegicus
Type: Gene Ontology causal activity model
Rationale: Potassium channel localised in presynaptic membrane specialisation. 5/12/2016 Pim - Literal Fig 8: "At presynaptic level, immunoparticles for Kv1.4 were observed in boutons of pyramidal cell axons (b) extrasynaptically (double arrows) and in presynaptic membrane specialization (double arrowheads) of synapses on spines (s)" - Presynaptic localization is shown for neocortex (Fig 8I) and hippocampus (Fig.8J) [see double arrowheads] - integral component in the annotation is derived from TM-domains in the annotated protein.. Experimental description: Title: "Immunohistochemical localization of the voltage-gated potassium channel subunit Kv1.4 in the central nervous system of the adult **rat**"
Gene products: Kcna4

Annotated activities:
1. activity of Kcna4 [electron microscopy, immunodetection assay: PMID 14615029]
   occurs in: presynaptic membrane (part of glutamatergic synapse (part of neocortex)) [PMID 14615029]
2. activity of Kcna4 [electron microscopy, immunodetection assay: PMID 14615029]
   occurs in: presynaptic membrane (part of glutamatergic synapse (part of hippocampal formation)) [PMID 14615029]